Prunin (cpd05995) in ModelSEED biochemistry

formula C21H22O10, charge 0, mass 434.0; SMILES O=C1C[C@@H](c2ccc(O)cc2)Oc2cc(O[C@@H]3O[C@H](CO)[C@@H](O)[C@H](O)[C@H]3O)cc(O)c21; InChIKey DLIKSSGEMUFQOK-SFTVRKLSSA-N

Synonyms: (2S)-5-hydroxy-2-(4-hydroxyphenyl)-4-oxo-3,4-dihydro-2H-chromen-7-yl beta-D-glucopyranoside; (2S)-naringenin 7-O-beta-D-glucoside; (S)-7-(beta-D-glucopyranosyloxy)-2,3-dihydro-5-hydroxy-2-(4-hydroxyphenyl)-4H-1-benzopyran-4-one; Naringenin 7-O-beta-D-glucoside; naringenin 7-O-beta-D-glucoside

KEGG C09099; MetaCyc NARINGENIN-7-O-BETA-D-GLUCOSIDE; ChEBI 28327

Formed in:
- UDP-glucose + Naringenin => UDP + H+ + Prunin (rxn02074, EC 2.4.1.185)
- Naringenin + UDP-GLUCOSE => UDP + H+ + Prunin (rxn24069, EC 2.4.1.185)
- H2O + Naringin <=> beta-L-Rhamnose + Prunin (rxn41673)
- beta-D-Glucose + Naringenin => H2O + Prunin (rxn56762)
- D-Glucose + Naringenin => H2O + Prunin (rxn60087)
Consumed in:
- UDP-L-rhamnose + Prunin <=> UDP + H+ + Naringin (rxn04635, EC 2.4.1.236)
- UDP-L-rhamnose + Prunin <=> UDP + H+ + Narirutin (rxn24413, EC 2.4.1.-)
- Malonyl-CoA + Prunin <=> CoA + (2S)-naringenin 7-O-(6-O-malonyl-beta-D-glucoside) (rxn56296)